hypoglycin biosynthesis

Organisms with evidence: Escherichia coli str. K-12 substr. MG1655, Homo sapiens, Pseudomonas deceptionensis, Rattus norvegicus, Saccharomyces cerevisiae, Salmonella enterica subsp. enterica serovar Typhimurium str. LT2
Source: MetaCyc

Identifier: PWY-5826
Pathway class: Toxin Biosynthesis
Expected taxonomic range: Embryophyta
Expected taxonomic range: Embryophyta

Reactions in order:
1. L-threonine => (2Z)-2-aminobut-2-enoate + H2O (RXN-15122)
   enzyme: threonine dehydratase [Escherichia coli], encoded by tdcB (b3117); cofactors: pyridoxal 5'-phosphate; activated by AMP (allosteric); inhibited by 2-oxobutanoate (competitive), a 2-oxo acid, glyoxylate, D-serine (competitive), pyruvate, D-threonine (competitive); located in cytosol
   enzyme: threonine deaminase [Escherichia coli], encoded by ilvA (b3772); cofactors: pyridoxal 5'-phosphate; activated by L-valine; inhibited by L-isoleucine, L-leucine, L-cysteine, isoleucine tetrazole, D-cysteine; located in cytosol
   enzyme: threonine deaminase [Homo sapiens], encoded by SDS (P20132), SDSL (Q96GA7)
2. (2Z)-2-aminobut-2-enoate => 2-iminobutanoate (RXN-15121; spontaneous)
   enzyme: Cystathionine gamma-lyase [Homo sapiens], encoded by CTH (P32929)
   enzyme: L-serine dehydratase/L-threonine deaminase [Homo sapiens], encoded by SDS (P20132)
   enzyme: Serine dehydratase-like [Homo sapiens], encoded by SDSL (Q96GA7)
   enzyme: L-threonine dehydratase catabolic TdcB [Escherichia coli], encoded by tdcB (b3117); located in cytosol
   enzyme: L-threonine dehydratase biosynthetic IlvA [Escherichia coli], encoded by ilvA (b3772); located in cytosol
   enzyme: L-methionine gamma-lyase [Pseudomonas deceptionensis], encoded by megL (SAMN04489800_2602)
   enzyme: Cystathionine gamma-synthase [Escherichia coli], encoded by metB (b3939); located in cytosol
   enzyme: Cystathionine gamma-lyase [Rattus norvegicus], encoded by Cth (P18757)
   enzyme: Cystathionine gamma-lyase [Saccharomyces cerevisiae], encoded by CYS3 (YAL012W)
3. 2-iminobutanoate + H2O => 2-oxobutanoate + ammonium (EC 3.5.99.10; RXN-15123; spontaneous)
   enzyme: 2-iminobutanoate deaminase [Salmonella enterica], encoded by ridA (STM4458)
4. 2-oxobutanoate => 5-hydroxy-2-oxopentanoate (RXN-9167)
   no enzyme is linked to this step in the database
5. 5-hydroxy-2-oxopentanoate => 2-oxopent-4-enoate + H2O (RXN-9168)
   no enzyme is linked to this step in the database
6. 2-oxopent-4-enoate + an oxidized unknown electron carrier => 2-oxopenta-3,4-dienoate + a reduced unknown electron carrier (EC 1; RXN-9169)
   no enzyme is linked to this step in the database
7. 2-oxopenta-3,4-dienoate => 2-oxohexa-4,5-cyclopropyl-5-enoate (RXN-9170)
   no enzyme is linked to this step in the database
8. 2-oxohexa-4,5-cyclopropyl-5-enoate + acetyl-CoA + H2O => H+ + 3-hydroxy-3-carboxy-4,5-cyclopropylhex-5-enoate + coenzyme A (EC 2.3.3.-; RXN-9171)
   no enzyme is linked to this step in the database
9. 3-hydroxy-3-carboxy-4,5-cyclopropylhex-5-enoate => 2-hydroxy-3-carboxy-4,5-cyclopropylhex-5-enoate (EC 5.4.4.-; RXN-9172)
   no enzyme is linked to this step in the database
10. 2-hydroxy-3-carboxy-4,5-cyclopropylhex-5-enoate + an oxidized unknown electron carrier => 2-oxo-3-carboxy-4,5-cyclopropylhex-5-enoate + a reduced unknown electron carrier (EC 1.1.-.-; RXN-9173)
   no enzyme is linked to this step in the database
11. H+ + 2-oxo-3-carboxy-4,5-cyclopropylhex-5-enoate => β-methylenecyclopropyl pyruvate + CO2 (EC 4.1.1.-; RXN-9174)
   no enzyme is linked to this step in the database
12. β-methylenecyclopropyl pyruvate + L-alanine <=> hypoglycin A + pyruvate (EC 2.6.1.-; RXN-9175)
   enzyme: β-methylenecyclopropyl-pyruvate aminotransferase, gene not recorded
13. glutathione + hypoglycin A => hypoglycin B + L-cysteinylglycine (EC 2.3.2.2; RXN-9157)
   enzyme: hypoglycin A gamma-glutamyl transpeptidase, gene not recorded
14. 2-oxohexa-4,5-cyclopropyl-5-enoate + an aminated amino group donor <=> L-α-(methylenecyclopropyl)-glycine + a deaminated amino group donor (EC 2.6.1.-; RXN-9189)
   no enzyme is linked to this step in the database
   follows step 7

Genes (10): tdcB, ilvA, SDS, SDSL, CTH, megL, metB, Cth, CYS3, ridA
